MNXR173735: ubiquinol:O2 oxidoreductase

Reaction: 2 ubiquinol-2 (MNXM13204) + O2 (MNXM735438) = 2 ubiquinone-2 (MNXM723089) + 2 H2O (WATER)
Mass and charge balanced.
Compounds:
- ubiquinol-2 (MNXM13204; chebi:167578), C19H28O4, charge 0, SMILES COC1=C(O)C(C)=C(C/C=C(\C)CCC=C(C)C)C(O)=C1OC
- O2 (MNXM735438; chebi:15379), O2, charge 0, SMILES O=O
- ubiquinone-2 (MNXM723089; chebi:46372), C19H26O4, charge 0, SMILES COC1=C(OC)C(=O)C(C/C=C(\C)CCC=C(C)C)=C(C)C1=O
- H2O (WATER; mnx:WATER), H2O, charge 0, SMILES [H]O[H]
EC numbers: 1.10.3.10 (Transferred entry: 7.1.1.3); 1.10.3.11 (ubiquinol oxidase (non-electrogenic))

The same reaction in each source database:
- ModelSEED rxn16346 (ubiquinol:O2 oxidoreductase; R09504): O2 + 2 QH2 = 2 H2O + 2 Q
